Pathway figure: Dual function of genes
Paper: Context-based resolution of semantic conflicts in biological pathways. Seyeol Yoon, et al. BMC Med Inform Decis Mak. 2015;15(Suppl 1):S3-S3. PMC4461014, F5
Text mining of the figure suggests these Homo sapiens genes: PDCD4, TLR2, TLR4, TNF, MYC, CTNNB1, VEGFA, TIMP3, THBS1, MMP2, MMP9, CER1, BAMBI, SOST, APC, DAAM1, RHOA

Caption: Dual function of genes. a show dual function of VEGFA in proteoglycans in cancer pathway, and b shows dual function of NKD1 in WNT pathway.
